Reaction: MobA-M1 (MNXM1137199) + TorD (MNXM1137205) = Enzyme-ligand complex (MNXM162296)
Not balanced or not checked.
Compounds:
- MobA-M1 (MNXM1137199; sabiorkM:31439)
- TorD (MNXM1137205; sabiorkM:31445)
- Enzyme-ligand complex (MNXM162296; sabiorkM:29030)

The same reaction in each source database:
- SABIO-RK: MobA-M1 + TorD = Enzyme-ligand complex

Names: molybdenum cofactor guanylyltransferase
EC numbers: 2.7.7.77 (molybdenum cofactor guanylyltransferase)
Source identifiers: SABIO-RK 15337
MetaNetX MNXR194797
